Possible Homo sapiens genes, matched automatically to the figure's text: SIRT1, NAMPT, CLOCK, CRY1, CRY2, PER3, PER2

Caption: The feedback loops that form the molecular clock. The molecular clock is controlled by the master transcription factor heterodimer CLOCK-BMAL1, which is regulated by two major negative feedback loops that generate 24-h oscillation of clock activity and target genes (Gallego and Virshup, ; Mohawk et al., ). In the first and most important loop, CLOCK-BMAL1 upregulates PER and CRY through binding to E-box DNA elements. Unbound PER and CRY proteins are phosphorylated by casein kinase 1 ε/δ (CK1ε/δ) and AMPK (AMP-kinase), respectively, to lead to degradation. GSK3 (glycogen synthase kinase 3, not pictured) can also phosphorylate PER and CRY to promote their degradation (Harada et al., ; Iitaka et al., ). Otherwise, PER and CRY form a complex with CK1, which translocates to the nucleus to repress CLOCK-BMAL1 activity. PER and CRY are then eventually degraded in a CK1-dependent manner (not pictured), and the time delay in the first loop forms an approximately 24-h cycle which is particularly dependent on dynamics of PER regulation (D'alessandro et al., ). In the second loop, CLOCK-BMAL1 upregulates the negative transcription factors REV-ERBα and β (gene names NR1D1 and NR1D2) and the positive transcription factors RORα,β, or γ (not pictured), which repress or activate BMAL1 (gene name ARNTL) transcription, respectively, through binding to RRE (R-response element) DNA sequences. The importance of this second loop is underscored by the fact that mice lacking REV-ERBα and β, which form a complex and act together, lack normal circadian gene oscillation in the liver (Bugge et al., ; Cho et al., ). Several accessory loops exist; in one that will be highlighted in this review, SIRT1 (sirtuin 1) deacetylase tunes CLOCK-BMAL1 activity by opposing the histone acetyl-transferase (HAT) activity of CLOCK (Asher et al., ; Nakahata et al., , ; Ramsey et al., ). SIRT1 is regulated by the metabolite NAD, which in turn is produced by the NAD-salvage enzyme NAMPT (nicotinamide phosphoribosyltransferase), the rate-limiting enzyme of the NAD salvage pathway involved in NAD recycling and synthesis from dietary nicotinamide or niacin. Together, these primary and accessory loops lead to the 24-h expression of target genes and oscillation of downstream metabolic processes. Figure reprinted and modified from Altman et al. (), with permission from Elsevier.
Paper: Cancer Clocks Out for Lunch: Disruption of Circadian Rhythm and Metabolic Oscillation in Cancer. Brian J. Altman. Front Cell Dev Biol. 2016;4:62. PMC4971383, Figure 1
Pathway figure: Feedback loops that form the molecular clock
